10 reactions in ModelSEED biochemistry, ordered through shared intermediates.

1. sn-glycerol 3-phosphate:ubiquinone-8 oxidoreductase (rxn08556): Glycerol-3-phosphate + Ubiquinone-8 => Glycerone-phosphate + Ubiquinol-8. EC 1.1.5.3, 1.1.99.5
2. anaerobic glycerol-3-phosphate dehydrogenase (rxn08558): Glycerol-3-phosphate + 2-Demethylmenaquinone 8 <=> Glycerone-phosphate + 2-Demethylmenaquinol 8. EC 1.1.5.3, 1.1.99.5
3. anaerobic glycerol-3-phosphate dehydrogenase (rxn37445): Glycerol-3-phosphate + Vitamin K1 <=> Glycerone-phosphate + Phytonadiol. EC 1.1.5.3
4. respiratory nitrate reductase (rxn20277): Nitrate + Reduced-cytochromes <=> Nitrite + Oxidized-cytochromes. EC 1.9.6.1
5. anaerobic glycerol-3-phosphate dehydrogenase (rxn26196): Glycerol-3-phosphate + ETR-Quinones <=> Glycerone-phosphate + ETR-Quinols. EC 1.1.5.3
6. sn-glycerol 3-phosphate:ubiquinone oxidoreductase (rxn37440): Glycerol-3-phosphate + Ubiquinone-9 => Glycerone-phosphate + ubiquinol(9). EC 1.1.5.3
7. sn-glycerol 3-phosphate:ubiquinone oxidoreductase (rxn37441): Glycerol-3-phosphate + Ubidecarenone => Glycerone-phosphate + ubiquinol(10). EC 1.1.5.3, 1.1.99.5
8. ubiquinol-cytochrome c oxidoreductase (rxn16999): 2 Cytochromes-C-Oxidized + Ubiquinols <=> 2 H+ + 2 Cytochromes-C-Reduced + Ubiquinones. EC 1.10.2.2
9. sn-glycerol 3-phosphate:ubiquinone oxidoreductase (rxn26180): Glycerol-3-phosphate + Ubiquinones <=> Glycerone-phosphate + Ubiquinols. EC 1.1.5.3
10. unnamed reaction (rxn47760): 3 H+ + Nitrate + 2 Cytochromes-C-Reduced <=> H2O + Nitrite + 2 Cytochromes-C-Oxidized. EC 1.9.6.1

The MetaCyc pathway above is nitrate reduction X (dissimilatory, periplasmic).
Classes: Nitrate Reduction; Electron Transfer; Nitrogen Compound Metabolism; Anaerobic Respiration; ; Inorganic Nutrient Metabolism; Generation of Precursor Metabolite and Energy; Degradation/Utilization/Assimilation